EC 1.14.19.B10: indole 3-halogenase (BRENDA)
Reaction: indole + FADH2 + bromide + O2 + H+ = 3-bromoindole + FAD + 2 H2O
Class: Oxidoreductases > Acting on paired donors, with incorporation or reduction of molecular oxygen > With oxidation of a pair of donors resulting in the reduction of O2 to two molecules of water
Synonyms: brvH, FHal, flavin-dependent halogenase

Protein:
- B4WBL8; Brevundimonas sp. BAL3 [Neubauer 2018]

Substrates and products:
- the enzyme prefers bromide to chloride as halide source. The enzyme shows no halogenation of tryptophan, neither in presence of chloride nor in presence of bromide and has no activity with 5-hydroxytryptohan, tryptophol, indole-3-propionic acid, and indole-3-acetonitrile; Brevundimonas sp. BAL3 [Neubauer 2018]
- indole + FADH2 + bromide + O2 + H+ -> 3-bromoindole + FAD + 2 H2O; Brevundimonas sp. BAL3 [Neubauer 2018]
- indole + FADH2 + chloride + O2 + H+ -> 3-chloroindole + FAD + 2 H2O (low activity); Brevundimonas sp. BAL3 [Neubauer 2018]

Cofactors:
- FADH2; Brevundimonas sp. BAL3 [Neubauer 2018]
- NAD+; Brevundimonas sp. BAL3 [Neubauer 2018]

Crystal structure:
- using 1.0 M Na/K tartrate, 0.1 M MES pH 6.0; Brevundimonas sp. BAL3 [Neubauer 2018]

Cloning:
- expressed in Escherichia coli BL21(DE3) cells; Brevundimonas sp. BAL3 [Neubauer 2018]

Purification:
- His-Talon column chromatography, Ni2+-affinity chromatography, Source 15 Q column chromatography, and Superdex S200 gel filtration; Brevundimonas sp. BAL3 [Neubauer 2018]

Names used:
- brvH; Brevundimonas sp. BAL3 [Neubauer 2018]
- FHal; Brevundimonas sp. BAL3 [Neubauer 2018]
- flavin-dependent halogenase; Brevundimonas sp. BAL3 [Neubauer 2018]

References:
[Neubauer 2018] Neubauer, P.R.; Widmann, C.; Wibberg, D.; Schroeder, L.; Frese, M.; Kottke, T.; Kalinowski, J.; Niemann, H.H.; Sewald, N. A flavin-dependent halogenase from metagenomic analysis prefers bromination over chlorination (2018), PLoS ONE, 13, e0196797 .